KRT8P39 (Homo sapiens): relations recorded in Comparative Toxicogenomics Database

KRT8P39 is affected by aristolochic acid A [PMID 33212167].